MiR‐125b‐protein and protein‐protein interaction network of differentially expressed genes, with particular focus on AHSG (fetuin‐A), FGF‐23, and TNFRSF11B (osteoprotegerin)
Risk Factors Associated With Altered Circulating MicroRNA‐125b and Their Influences on Uremic Vascular Calcification Among Patients With End‐Stage Renal Disease. Chia‐Ter Chao, et al. J Am Heart Assoc. 2019 Jan 22;8(2):e010805. PMC6497364, F4

MiR‐125b‐protein and protein‐protein interaction network of differentially expressed genes, with particular focus on AHSG (fetuin‐A), FGF‐23, and TNFRSF11B (osteoprotegerin). hsa04064, NF‐κB signaling pathway; hsa04218, cellular senescence pathway; hsa04270, vascular smooth muscle contraction pathway; hsa04668, TNF signaling pathway. 3 path, hsa04064, hsa04218, and hsa04668. Lines of different colors represent the specific pathway(s) being enriched. TNF indicates tumor necrosis factor.

Text mining of the figure suggests these Homo sapiens genes: LTBR, LTA, SERPINE1, AHSG, TNFRSF11A, BIRC2, TNF, BIRC3, RELA, PLAU, FGF23, GNA12, GNAS, GNAQ, LAT, LTB, TNFRSF11B
